GAGE2E (G antigen 2E)
Signalling relations curated in SPIKE. Organism: Homo sapiens.

Interacts with: GMCL2 (Y2H) [PMID 17145710]